Pathway figure: PINNet: a deep neural network with pathway prior knowledge for Alzheimer's disease
Paper: PINNet: a deep neural network with pathway prior knowledge for Alzheimer's disease. Yeojin Kim, et al. Front Aging Neurosci. 2023;15:1126156. PMC10380929, F3
Text mining of the figure suggests these Homo sapiens genes: HLA-E, GGPS1, HADHA, SLC17A7, HLA-DMB, DDC, CALM3, PTPRG, CACNB3, AOC2, MAOB, ALDH3A2, LRRK2, HLA-DRA, CYP3A5, CTH, GOT2, SDS, DGKE, SOS2, MARS2, POR, PLCB1, ITPR2, THBS1, MMP9, FGF13, CACNB2, PLCB3, GSN, PRKAA1, SYK, PIK3CA, P2RX7, GHSR, LAP, IL18, LYN, FLNA, CD40, SRC, AKT2, ANGPT1, EDN1, PPARD, CD38, SNCA, PTPN11, ILK, CFLAR, PPP3CA, ABCA1, BAX, RELA, TLR2, GNAS, PRKCD, PRKACA, MAP2K1, NOD2, IKBKB, APOA1, KRAS, LEP, CDC42, PRKCB, HK2, PFKM, HK3, ATM, ARAF, ABCA7, CDK2, ITPKB, RAF1, ITPR3, HGF, FGFR2, PLEK, FZD2, TCF7L2, NFKB1, BCL6, APP, SMAD3, KIT, JAG1, RHOA, PPP3CB, PRKCE, TP53, MYB, CYCS, PFKL, ABL1, RARA, PTOS2, EPHA4, HRAS, EP300, MYC, ATP2A2, HEY, NFATC3, JUP, PIK3CB, DLL1, PAFAH1B1, TGFB2, ADA, CRH, HDAC2, SMO, BMPR2, ATP1A1, NFE2L2, TCF7L1, ANXA1, RPA3, NR4A3, ACVR1, GATA2, CLU, TCF7, MDH2, HLA-A, HLA-DOB, HLA-DQA1

Caption: Mapping highly contributing genes to the PPI network. Colored nodes are sub-networks clustered using the ClusterOne algorithm. Gene nodes can be mapped to more than one sub-networks. (A) The blood sub-network. (B) The brain sub-network.
